Organism: Salmonella paratyphi C (strain RKS4594)

Member: Gamma-aminobutyraldehyde dehydrogenase, gene patD (SPC_2138), UniProt C0Q4N4, EC 1.2.1.19, 1.2.1.-
  4-aminobutanal + NAD(+) + H2O => 4-aminobutanoate + NADH + 2 H(+) [RHEA:19105]
  5-aminopentanal + NAD(+) + H2O => 5-aminopentanoate + NADH + 2 H(+) [RHEA:61632]
  Evidence for the pathway: by sequence model

Pathway: Amino-acid degradation in Salmonella paratyphi C (strain RKS4594).
